Relations of Homo sapiens PIPOX in HumanCyc, through Pathway Commons
These relations were computed from reaction records, so a cited paper may support only one of the underlying steps.

PIPOX catalyses a step that follows the step catalysed by DMGDH [PMID 1123190, 6180732, 10444331, 10642506, 10767172]; GNMT [PMID 10642506].
PIPOX catalyses a step that precedes the step catalysed by ALAS1 [PMID 2095458, 2263504, 10444331, 10642506]; ALAS2 [PMID 2095458, 2263504, 10444331, 10642506]; BAAT [PMID 10642506, 11980911]; CAT [PMID 1999334, 8769411, 10642506, 10656833, 10666617, 10772957 and 6 more]; EPX [PMID 10642506, 10772957]; GARS1 [PMID 10642506]; GART [PMID 2183217, 10642506]; GATM [PMID 3800397, 10642506]; GCAT [PMID 2263504, 10444331, 10642506, 10712613]; GLYAT [PMID 657530, 3707752, 10079066, 10444331, 10642506, 10903396 and 1 more]; GLYATL1 [PMID 10642506]; GLYATL2 [PMID 10642506]; GNMT [PMID 10642506]; GPX1 [PMID 5549561, 8204670, 10642506, 10772957]; GPX2 [PMID 8428933, 10642506, 10772957]; GPX3 [PMID 3619451, 3668526, 10642506, 10772957]; GPX5 [PMID 10642506, 10772957]; GPX6 [PMID 10642506, 10772957]; GPX7 [PMID 10642506, 10772957, 22157330]; GPX8 [PMID 10642506, 10772957]; GSS [PMID 447639, 7646467, 10642506]; LPO [PMID 10642506, 10772957]; PRDX1 [PMID 10642506, 10772957]; PRDX2 [PMID 10642506, 10772957]; PXDN [PMID 10642506, 10772957].
PIPOX catalyses a step that precedes the step catalysed by PXDNL [PMID 10642506, 10772957]; SHMT1 [PMID 8505317, 10642506]; SHMT2 [PMID 8505317, 8611185, 8999870, 9038835, 10444331, 10642506]; SLC32A1 [PMID 10642506]; TPO [PMID 10642506, 10772957].
PIPOX controls consumption of sarcosine zwitterion [PMID 10642506].
PIPOX controls production of formaldehyde [PMID 10642506]; glycine zwitterion [PMID 10642506].